Pathway figure: Classic and 11-oxygenated hepatic androgen metabolism pathway
Paper: Hepatic metabolism of 11-oxygenated androgens in humans: an integrated in vivo and ex vivo approach. Tara McDonnell, et al. Eur J Endocrinol. 2025 Sep;193(3). PMC12399390, F5
Text mining of the figure suggests these Homo sapiens genes: SRD5A1, AN, AKR1D1, HSD11B1

Caption: Schematic representation of classic and 11-oxygenated hepatic androgen metabolism pathway. Colour panel highlighting metabolites that overlap with glucocorticoid metabolism. DHEA, dehydroepiandrosterone; A4, androstenedione; T, testosterone; 11OHA4, 11β-hydroxyandrostenedione; 11KA4, 11-ketoandrostenedione; 11OHT, 11β-hydroxytestosterone; 11KT, 11-ketotestosterone; An, androsterone; Et, etiocholanolone; 11βOHAn, 11β-hydroxyandrostenedione; 11βOHEt, 11β-hydroxyetiocholanolone; 11KAn, 11-ketoandrosterone; 11KEt, 11-ketoetiocholanolone
